HHV-8 targets B cell subpopulations for infection
Professional antigen presenting cells in human herpesvirus 8 infection. Emilee R. Knowlton, et al. Front Immunol. 2012;3:427. PMC3549500, F1

HHV-8 targets B cell subpopulations for infection. The B cell target for HHV-8 infection is unknown. However, evidence suggests that naïve and/or IgM memory B cell subsets are susceptible to HHV-8 infection. HHV-8 is endocytosed after binding to cell surface entry receptors. The virus then enters latency (left) or initiates lytic replication (Rappocciolo et al., ). Latently infected cells drive differentiation toward a plasmablast phenotype that is responsive to the proliferative cytokine, IL-6. The alternative pathway is the entry of HHV-8 into the lytic cycle to begin transcription of lytic-associated proteins in activated B cells (red outline). The lytic cycle may stop prior to virion production, resulting in an abortive replicative cycle as seen in DC, endothelial cells, and fibroblasts. The virus in these cells likely enters latency or may result in B cell apoptosis. Some cells, however, will support full lytic cycle replication, resulting in lytic protein synthesis, and increases in viral DNA that correspond to infectious HHV-8 progeny and subsequent release through cell lysis.
